Type: antibody
Organism: Homo sapiens

Targets:
- [this antibody] down-regulates the activity of EGFR by binding. PMID 11255078

Regulator: panitumumab
Identifier: DB01269